Jadomycin B (cpd09148) in ModelSEED biochemistry

formula C30H31NO9, charge 0, mass 549.0; SMILES CC[C@H](C)[C@H]1C(=O)O[C@H]2c3cc(C)cc(O)c3C3=C(C(=O)c4c(O[C@H]5C[C@@H](O)[C@@H](O)[C@H](C)O5)cccc4C3=O)N12; InChIKey BSBSCJRAEMDCHC-FTERDKBNSA-N

Synonyms: (3aS)-jadomycin B

KEGG C12395; MetaCyc CPD-12934

Formed in:
- Phenanthroviridone aglycon <=> Jadomycin B (rxn04505, EC 2.4.1.-)
- H2O [inside] + ATP [inside] + Jadomycin B [inside] => ADP [inside] + Phosphate [inside] + H+ [inside] + Jadomycin B [outside] (rxn18715, EC 3.6.3.44)
- Jadomycin A + NDP-L-digitoxose <=> Jadomycin B + Nucleoside-Diphosphates (rxn22300)
- Jadomycin A => Jadomycin B (rxn39746)
- Jadomycin A + dTDP-beta-L-digitoxose <=> H+ + dTDP + Jadomycin B (rxn46065)